Interaction of NuRD complexes with transcription factors

Organism: Homo sapiens
Source: Reactome R-HSA-9940951

Parent pathway: NuRD complex assembly

Numerous histone and DNA-binding domains in CHD, MTA, MBD and RBBP proteins contribute to the recruitment of the NuRD complex to DNA, where it appears to interact simultaneously with two adjacent nucleosomes (reviewed in Asamamaw et al, 2024; Reid et al, 2023). Recruitment to specific target genes is additionally mediated by protein-protein interactions between NuRD complex components and sequence-specific transcription factors, some of which are represented in this pathway (reviewed in Reid et al, 2023).
References, PMID: 35798615, 38971208

Steps, following the curated links (steps without a link are placed after those that make their inputs):

Reaction 1: NuRD binds TCF19 at PCK1 gene
NuRD is recruited to the promoter of genes involved in gluconeogenesis such as FBP1, PCK1 and G6PC by the transcription factor TCF19 (Sen et al, 2017). TCF19 binds to nucleosomes through an interaction of its plant homeodomain (PH) finger with H3K4me3 marks on the nucleosome, an interaction that is enhanced under high glucose conditions under which gluconeogenic genes are downregulated (Sen et al, 2017; Mondal et al, 2020). Expression of FBP1, PCK1 and G6PC is upregulated in TCF19 knockdown cells (Sen et al, 2017). CHD4 and TFC19 reciprocally co-immunoprecipitate in HePG2 cells under both high and low glucose conditions (Sen et al, 2017). NuRD is recruited to gluconeogenic genes by TCF19, as occupancy of NuRD components such as CHD4, MTA1 and HDAC1 at these promoters is abrogated when TCF19 is knocked down, as assessed by ChIP (Sen et al, 2017). Recruitment of TCF19 , and by extension, NuRD affects the acetylation marks at gluconeogenic genes: under low glucose conditions, gluconeogenic genes are enriched for epigenetic marks such as H4K5Ac, H4K8Ac and H3K9Ac associated with active chromatin; these marks are lost under high glucose conditions in a manner that depends on TCF19 (Sen et al, 2017).
Reaction: TCF19 + PCK1 gene:H3K4me3 nucleosome + NuRD → TCF19:NuRD:PCK1 gene:H3K4 nucleosome
Takes place in: nucleoplasm
Where:
  PCK1 gene:H3K4me3 nucleosome = complex of PCK1 gene, Nucleosome with H3K4me3
  Nucleosome with H3K4me3 = complex of 2 HIST1H4 (H4C1), 2 Histone H2B, 2 Histone H2A, 2 Histone H3 (H3K4me3)
  Histone H2B = any of HIST1H2BK, HIST3H2BB, HIST1H2BA (H2BC1), HIST1H2BC (H2BC4), HIST1H2BD (H2BC5), HIST1H2BL, HIST1H2BN, HIST1H2BM, HIST1H2BB (H2BC3), HIST1H2BH (H2BC9), HIST1H2BO, HIST2H2BE, HIST1H2BJ, H2BFS (H2BC12L)
  Histone H2A = any of Histone H2A-Bbd (H2AB1), HIST1H2AB (H2AC4), HIST1H2AJ, HIST1H2AD (H2AC7), HIST1H2AC (H2AC6), HIST2H2AA3, HIST2H2AC, H2AFJ (H2AJ), H2AFV (H2AZ2), H2AFX (H2AX)
  Histone H3 (H3K4me3) = any of Me3K5-H3F3A (H3-3A), Me3K5-HIST1H3A (H3C1), Me3K5-HIST2H3A (H3C15)
  Me3K5-H3F3A (H3-3A): with N6,N6,N6-trimethyl-L-lysine at 5
  Me3K5-HIST1H3A (H3C1): with N6,N6,N6-trimethyl-L-lysine at 5
  Me3K5-HIST2H3A (H3C15): with N6,N6,N6-trimethyl-L-lysine at 5
  NuRD = complex of CHD3, CHD4, CHD5, HDAC1, HDAC2:MTA1, MTA2, MTA3:RBBP4, RBBP7:MBD2, MBD3:GATAD2A, GATAD2B, CDK2AP1,CDK2AP2
  CHD3, CHD4, CHD5 = any of CHD3, CHD4, CHD5
  HDAC1, HDAC2:MTA1, MTA2, MTA3:RBBP4, RBBP7:MBD2, MBD3:GATAD2A, GATAD2B = complex of MBD2,MBD3, HDAC1, HDAC2:MTA1, MTA2, MTA3:RBBP4,RBBP7, SUMO1-GATAD2A, SUMO1-GATAD2B
  MBD2,MBD3 = any of MBD2, MBD3
  HDAC1, HDAC2:MTA1, MTA2, MTA3:RBBP4,RBBP7 = complex of 2 MTA1, MTA2, MTA3, 4 RBBP4,7, 2 HDAC1,HDAC2
  MTA1, MTA2, MTA3 = any of MTA1, MTA2, MTA3
  RBBP4,7 = any of RBBP4, RBBP7
  HDAC1,HDAC2 = any of HDAC1, HDAC2
  SUMO1-GATAD2A, SUMO1-GATAD2B = any of monoSUMO1-K33 GATAD2B, polySUMO1-K30, K487 GATAD2A
  monoSUMO1-K33 GATAD2B: with sumoylated lysine at 33
  polySUMO1-K30, K487 GATAD2A: with sumoylated lysine at 30, sumoylated lysine at 487
  CDK2AP1,CDK2AP2 = any of CDK2AP1, CDK2AP2
  TCF19:NuRD:PCK1 gene:H3K4 nucleosome = complex of TCF19, PCK1 gene:H3K4me3 nucleosome, NuRD
References, PMID: 31746185, 29042441
Follows, from another pathway: CHD and CDK2AP subunits are recruited to NuRD (in NuRD complex assembly)
Next: step 2

Reaction 2: TCF19:NuRD represses PCK1 gene expression
PCK1 encodes phosphoenolpyruvate caboxykinase, a key rate-liminting enzyme in gluconeogenesis (reviewed in Shah and Wondisford, 2023; Bian et al, 2022). PCK1 expression is repressed under high glucose conditions by the binding of TCF19 to H3K4me3 marks (Sen et al, 2017; Mondal et al, 2020). TCF19 recruits the NuRD complex to the gene as assessed by ChIP, and contributes to repression through the removal of H4K5Ac, H4K8Ac and H3K9Ac marks, associated with active chromatin (Sen et al, 2017).
Reaction: PCK1 gene [nucleoplasm] → PCK1 [cytosol]
Negative regulators: TCF19:NuRD:PCK1 gene:H3K4 nucleosome [nucleoplasm] (active unit: NuRD)
References, PMID: 37603427, 31746185, 29042441, 35300892

Reaction 3: NuRD binds TCF19 at G6PC gene
NuRD is recruited to the promoter of genes involved in gluconeogenesis such as FBP1, PCK1 and G6PC by the transcription factor TCF19 (Sen et al, 2017). TCF19 binds to nucleosomes through an interaction of its plant homeodomain (PH) finger with H3K4me3 marks on the nucleosome, an interaction that is enhanced under high glucose conditions under which gluconeogenic genes are downregulated (Sen et al, 2017; Mondal et al, 2020). Expression of FBP1, PCK1 and G6PC is upregulated in TCF19 knockdown cells (Sen et al, 2017). Mutation of an IRE site in the promoter of G6PC abrogates the responsiveness of G6PC to TFC19-dependent repression (Sen et al, 2017). CHD4 and TFC19 reciprocally co-immunoprecipitate in HePG2 cells under both high and low glucose conditions (Sen et al, 2017). NuRD is recruited to gluconeogenic genes by TCF19, as occupancy of NuRD components such as CHD4, MTA1 and HDAC1 at these promoters is abrogated when TCF19 is knocked down, as assessed by ChIP (Sen et al, 2017). Recruitment of TCF19 , and by extension, NuRD affects the acetylation marks at gluconeogenic genes: under low glucose conditions, gluconeogenic genes are enriched for epigenetic marks such as H4K5Ac, H4K8Ac and H3K9Ac associated with active chromatin; these marks are lost under high glucose conditions in a manner that depends on TCF19 (Sen et al, 2017).
Reaction: TCF19 + G6PC gene:H3K4me3 nucleosome + NuRD → TCF19:NuRD:G6PC gene:H3K4 nucleosome
Takes place in: nucleoplasm
Where:
  G6PC gene:H3K4me3 nucleosome = complex of Nucleosome with H3K4me3, G6PC gene (G6PC1)
  TCF19:NuRD:G6PC gene:H3K4 nucleosome = complex of TCF19, G6PC gene:H3K4me3 nucleosome, NuRD
References, PMID: 31746185, 29042441
Follows, from another pathway: CHD and CDK2AP subunits are recruited to NuRD (in NuRD complex assembly)
Next: step 4

Reaction 4: TCF19:NuRD represses G6PC gene expression
G6PC encodes the catalytic subunit of glucose-6-phosphatase, a key enzyme in gluconeogenesis (reviewed in Shah and Wondisford, 2023; Bian et al, 2022). G6PC expression is repressed under high glucose conditions by the binding of TCF19 to H3K4me3 marks at an insulin-responsive IRE element in its promoter (Sen et al, 2017; Mondal et al, 2020). TCF19 recruits the NuRD complex to the gene as assessed by ChIP, and contributes to repression through the removal of H4K5Ac, H4K8Ac and H3K9Ac marks, associated with active chromatin (Sen et al, 2017).
Reaction: G6PC gene (G6PC1) [nucleoplasm] → G6PC (G6PC1) [endoplasmic reticulum membrane]
Negative regulators: TCF19:NuRD:G6PC gene:H3K4 nucleosome [nucleoplasm] (active unit: NuRD)
References, PMID: 37603427, 31746185, 29042441, 35300892

Reaction 5: NuRD binds TCF19 at FBP1 gene
NuRD is recruited to the promoter of genes involved in gluconeogenesis such as FBP1, PCK1 and G6PC by the transcription factor TCF19 (Sen et al, 2017). TCF19 binds to nucleosomes through an interaction of its plant homeodomain (PH) finger with H3K4me3 marks on the nucleosome, an interaction that is enhanced under high glucose conditions under which gluconeogenic genes are downregulated (Sen et al, 2017; Mondal et al, 2020). Expression of FBP1, PCK1 and G6PC is upregulated in TCF19 knockdown cells (Sen et al, 2017).
CHD4 and TCFC19 reciprocally co-immunoprecipitate in HePG2 cells under both high and low glucose conditions (Sen et al, 2017). NuRD is recruited to gluconeogenic genes by TCF19, as occupancy of NuRD components such as CHD4, MTA1 and HDAC1 at these promoters is abrogated when TCF19 is knocked down, as assessed by ChIP (Sen et al, 2017). Recruitment of TCF19, and by extension, NuRD affects the acetylation marks at gluconeogenic genes: under low glucose conditions, gluconeogenic genes are enriched for epigenetic marks such as H4K5Ac, H4K8Ac and H3K9Ac associated with active chromatin; these marks are lost under high glucose conditions in a manner that depends on TCF19 (Sen et al, 2017).
Reaction: TCF19 + FBP1 gene:H3K4me3 nucleosome + NuRD → TCF19:NuRD:FBP1 gene:H3K4 nucleosome
Takes place in: nucleoplasm
Where:
  FBP1 gene:H3K4me3 nucleosome = complex of FBP1 gene, Nucleosome with H3K4me3
  TCF19:NuRD:FBP1 gene:H3K4 nucleosome = complex of TCF19, FBP1 gene:H3K4me3 nucleosome, NuRD
References, PMID: 31746185, 29042441
Follows, from another pathway: CHD and CDK2AP subunits are recruited to NuRD (in NuRD complex assembly)
Next: step 6

Reaction 6: TCF19:NuRD represses FBP1 gene expression
FBP1 encodes fructose-1,6-bisphosphatase 1, a rate-limiting enzyme in gluconeogenesis (reviewed in Shah and Wondisford, 2023; Bian et al, 2022). FBP1 expression is repressed under high glucose conditions by the binding of TCF19 to H3K4me3 marks (Sen et al, 2017; Mondal et al, 2020). TCF19 recruits the NuRD complex to the gene as assessed by ChIP, and contributes to repression through the removal of active chromatin marks H4K5Ac, H4K8Ac and H3K9Ac marks (Sen et al, 2017).
Reaction: FBP1 gene [nucleoplasm] → FBP1 [cytosol]
Negative regulators: TCF19:NuRD:FBP1 gene:H3K4 nucleosome [nucleoplasm] (active unit: NuRD)
References, PMID: 37603427, 31746185, 29042441, 35300892

Reaction 7: ZNF827 and NR2C2,NR2F2 recruit NuRD to telomeric chromatin
ZNF827 is a zinc-finger protein that, together with nuclear receptors NR2C2 and NR2F2 (also known as TR4 and COUP-TR2, respectively) is required for the recruitment of the NuRD complex to H4K5, H4K8 acetylated telomeres in cells undergoing ALT (alternative lengthening of telomeres) cells (Conomos et al, 2014; Yang et al, 2018; reviewed in Pickett and Reddel, 2015; Goo and Pickett, 2022). Interaction of ZNF827 and NuRD is mediated by an RRK motif in ZNF827 and a stretch of 14 amino acids at the N-terminal region of the NuRD subunit RBBP4, although contacts with other NuRD subunits also contribute (Conomos et al, 2014; Yang et al, 2018). Acetylation of H4K5 and H4K8 increases at telomeres after knockdown of ZNF827 and overexpression of ZNF827 causes deacteylation in a manner that is dependent on the RRK motif, consistent with a model where ZNF827-mediated recruitment of NuRD supports nucleosome deacetylation (Conomos et al, 2014). NuRD recruitment displaces the shelterin complex from telomeres and with its deacetylation activity, promotes chromatin compaction (Conomos et al, 2014; Yang et al, 2018; reviewed in reviewed in Pickett and Reddel, 2015; Goo and Pickett, 2022). NuRD additionally contributes to ALT through the recruitment of homologous recombination factors such as MCPH1 (Conomos et al, 2014; reviewed in Pickett and Reddel, 2015; Goo and Pickett, 2022).
Reaction: ZNF827 + NuRD + NR2C2,NR2F2 + Chromatin (H4K5ac, H4K8ac) → NR2C2,NR2F2:ZNF827:NuRD:H4K5,H4K8 Ac telomeric chromatin
Takes place in: nucleoplasm
Where:
  NR2C2,NR2F2 = any of NR2C2, NR2F2
  Chromatin (H4K5ac, H4K8ac) = complex of Nucleosome (H4K5ac, H4K8ac), Double Strand DNA
  Nucleosome (H4K5ac, H4K8ac) = complex of 2 Histone H2B, 2 2xAcK-HIST1H4A (H4C1), 2 Histone H2A, 2 Histone H3
  2xAcK-HIST1H4A (H4C1): with N6-acetyl-L-lysine at 6, N6-acetyl-L-lysine at 9
  Histone H3 = any of HIST1H3A (H3C1), HIST2H3A (H3C15), H3F3A (H3-3A)
  NR2C2,NR2F2:ZNF827:NuRD:H4K5,H4K8 Ac telomeric chromatin = complex of ZNF827, NuRD, NR2C2,NR2F2, Chromatin (H4K5ac, H4K8ac)
References, PMID: 30045876, 35790854, 26581522, 25150861
Follows, from another pathway: CHD and CDK2AP subunits are recruited to NuRD (in NuRD complex assembly)
Next: step 8

Reaction 8: NuRD deacetylates telomeric nucleosomes
ZNF827-dependent recruitment of NuRD to telomeric nucleosomes results in H4K5 and H4K8 deacetylation and contributes to displacement of shelterin and chromatin compaction (Coromos et al, 2104; Yang et al, 2018; reviewed in Pickett and Reddel, 2015; Goo and Pickett, 2022).
Reaction: NR2C2,NR2F2:ZNF827:NuRD:H4K5,H4K8 Ac telomeric chromatin + 2 H2O → 2 acetate + NR2C2,NR2F2:ZNF827:NuRD:telomeric chromatin
Takes place in: nucleoplasm
Enzyme or catalyst: NR2C2,NR2F2:ZNF827:NuRD:H4K5,H4K8 Ac telomeric chromatin, histone deacetylase activity (active unit: HDAC1,HDAC2) (EC 3.5.1.98)
Where:
  NR2C2,NR2F2:ZNF827:NuRD:telomeric chromatin = complex of Chromatin, ZNF827, NuRD, NR2C2,NR2F2
  Chromatin = complex of Nucleosome (Deacetylated), DNA
  Nucleosome (Deacetylated) = complex of 2 HIST1H4 (H4C1), 2 Histone H2B, 2 Histone H2A, 2 Histone H3
References, PMID: 30045876, 35790854, 26581522, 25150861

Reaction 9: GATAD2A NuRD binds ZMYND8:ZNF532:ZNF592:ZNF687
ZMYND8 is a transcriptional regulator that interacts specifically with the GATAD2A paralog of the NuRD complex (Spruijt et al, 2016). The direct interaction is mediated by the MYND protein-protein interaction domain of ZMYND8 and a PPPL(phi) motif that is present in GATAD2A but not in GATAD2B (Spruijt et al, 2016). ZMYND8 additionally interacts with at least three other zinc-finger transcription factors, ZNF532, ZNF592 and ZNF687, which also co-purify at substoichiometric levels with NuRD complexes (Malovannaya et al, 2011; Eberl et al, 2013; Smits et al, 2013; Spruijt et al, 2016; Ghosh et al, 2018).
ZMYND8 appears to play a role in recruiting the GATAD2A-containing NuRD complex to sites of DNA double strand breaks (Gong et al, 2015; Spruijt et al, 2016).
Reaction: ZMYND8:ZNF532:ZNF592:ZNF687 + GATAD2A NuRD → ZMYND8:ZNF532:ZNF592:ZNF687:GATAD2A NuRD
Takes place in: nucleoplasm
Where:
  ZMYND8:ZNF532:ZNF592:ZNF687 = complex of ZNF532, ZNF592, ZMYND8, ZNF687
  GATAD2A NuRD = complex of CHD3, CHD4, CHD5, HDAC1,HDAC2:MTA1,MTA2,MTA3:RBBP4, RBBP7:MBD2,MBD3:GATAD2A, CDK2AP1,CDK2AP2
  HDAC1,HDAC2:MTA1,MTA2,MTA3:RBBP4, RBBP7:MBD2,MBD3:GATAD2A = complex of MBD2,MBD3, HDAC1, HDAC2:MTA1, MTA2, MTA3:RBBP4,RBBP7, polySUMO1-K30, K487 GATAD2A
  ZMYND8:ZNF532:ZNF592:ZNF687:GATAD2A NuRD = complex of ZMYND8:ZNF532:ZNF592:ZNF687, GATAD2A NuRD
References, PMID: 23201125, 25593309, 30134174, 21620140, 23066101, 27732854

Reaction 10: NuRD binds Ikaros family member proteins
The Ikaros proteins are a family of Cys2His2 zinc finger transcription factors with roles in haematopoietic and lymphocyte development (reviewed in Heizmann et al, 2018; Georgopoulos et al, 2012). Family members Ikaros (IKZF1), Helios (IKZF2) and Aiolos (IKZF3) are expressed predominantly in haematopoietic cells, while two other family members, Eos (IKZF4) and Pegasus (IKZF5) are more broadly expressed. IKZF proteins are characterized by four N-terminal zinc fingers that contribute to the recognition of their GGGAA binding site in vitro and in vivo (Molnar and Georgopoulous, 1994; Hahm et al, 1998; Cobb et al, 2000; Perdomo et al, 2000; reviewed in Heizmann et al, 2018; Geogopoulos et al, 2012). Two C-terminal zinc fingers appear to contribute to dimerization, and Ikaros family proteins have been demonstrated to interact with each other (Molnar and Georgopoulous, 1994; Sun et al, 1996; McCarty et al, 2003). In addition, Ikaros family proteins have been shown to interact with the NuRD complex to repress transcription (Kim et al, 1999; Koipally et al, 1999; Sridharan and Smale, 2007; Caballero et al, 2007; Bottardi et al, 2014; Zhang et al, 2012; Wang et al, 2016; Liang et al, 2017; reviewed in Heizmann et al, 2018; Georgopoulos et al, 2012).
Reaction: NuRD + IKZF1,IKZF2,IKZF3 → IKZF1,IKZF2,IKZF3:NuRD
Takes place in: nucleoplasm
Where:
  IKZF1,IKZF2,IKZF3 = any of IKZF1, IKZF2, IKZF3
  IKZF1,IKZF2,IKZF3:NuRD = complex of NuRD, IKZF1,IKZF2,IKZF3
References, PMID: 25474253, 22080921, 10204490, 17681952, 8895580, 10970879, 10357820, 12620233, 28318487, 9143685, 26655717, 29278858, 7969165, 9512513, 17646674, 10978333
Follows, from another pathway: CHD and CDK2AP subunits are recruited to NuRD (in NuRD complex assembly)

Reaction 11: PHF6 binds NuRD
PHF6 (Plant homeodomain finger 6) is an incompletely characterized C4HC3 zinc-finger-containing protein that has been shown to interact with components of the NuRD complex including CHD4, CHD3, RBBP4 and HDAC1 (Todd et al, 2012; Liu et al, 2014; Liu et al, 2015). PHF6 has two imperfect zinc finger PHD domains, demonstrated in other proteins to function as chromatin readers and as mediators of protein-protein interactions (reviewed in Guarav and Kutateladze, 2023; Sanchez and Zhou, 2011), however PHF6 appears not to contact histones but rather to interact non-specifically with double-stranded DNA through a positively charged surface (Liu et al, 2014). PHF6 acts as a transcriptional repressor when tethered to a GAL4 DNA-binding domain in a reporter gene assay in HEK293 cells; knockdown of RBBP4 abrogated the transcriptional repression mediated by PHF6 (Liu et al, 2015).
Mutations in PHF6 are associated with the X-linked neurodevelopmental disorder Borjeson-Forssman-Lehman Syndrome as well as with T-cell acute lymphoblastic leukemia (T-ALL) and acute myeloid leukemia (AML) (reviewed in Jahani-Asl et al, 2016; Eisa et al, 2023; Fan et al, 2024).
Reaction: PHF6 + NuRD → PHF6:NuRD
Takes place in: nucleoplasm
Where:
  PHF6:NuRD = complex of PHF6, NuRD
References, PMID: 38813086, 21514168, 25601084, 27633282, 24554700, 22720776, 36008597, 37061424
Follows, from another pathway: CHD and CDK2AP subunits are recruited to NuRD (in NuRD complex assembly)

Genes (59): CDK2AP1, CDK2AP2, CHD3, CHD4, CHD5, FBP1, G6PC1, GATAD2A, GATAD2B, H2AB1, H2AC14, H2AC18, H2AC20, H2AC4, H2AC6, H2AC7, H2AJ, H2AX, H2AZ2, H2BC1, H2BC11, H2BC12, H2BC12L, H2BC13, H2BC14, H2BC15, H2BC17, H2BC21, H2BC26, H2BC3, H2BC4, H2BC5, H2BC9, H3-3A, H3C1, H3C15, H4C1, HDAC1, HDAC2, IKZF1, IKZF2, IKZF3, MBD2, MBD3, MTA1, MTA2, MTA3, NR2C2, NR2F2, PCK1, PHF6, RBBP4, RBBP7, TCF19, ZMYND8, ZNF532, ZNF592, ZNF687, ZNF827